Relations of Homo sapiens EXOG in Comparative Toxicogenomics Database, through Pathway Commons
Gene-to-gene relations here were derived automatically, often by joining two papers through a shared chemical. They need not mean that one gene acts on the other.

EXOG is affected by (-)-demecolcine [PMID 23649840]; Arsenic Trioxide [PMID 15761015]; CGP 52608 [PMID 28238834]; Resveratrol [PMID 23557933]; Silver [PMID 24974767, 27131904]; Vincristine [PMID 23649840]; all-trans-retinoic acid [PMID 33167477]; benzo[a]pyrene [PMID 27901495]; benzo[e]pyrene [PMID 30157460]; cisplatin [PMID 27594783]; cobalt dichloride [PMID 19320972]; cytarabine [PMID 21198554]; disodium selenite [PMID 18175754]; doxorubicin [PMID 29803840]; methapyrilene [PMID 30157460]; methyl methanesulfonate [PMID 23649840]; nickel atom [PMID 25583101]; niclosamide [PMID 36318118]; silicon dioxide [PMID 25351596]; sunitinib [PMID 31533062]; trichostatin A [PMID 28542535]; valproic acid [PMID 23179753, 25979313].
EXOG is in a complex with RORA.